Automatic matches of the figure's words to Homo sapiens gene names (unchecked): EPO, ACE, CPO

Caption: Genetic and molecular adaptations to hypoxia in native high‐altitude populations. Under normoxic conditions (left), HIF‐2α (encoded by EPAS1) is hydroxylated by PHD‐2 (encoded by EGLN1) at the ODD domain in the presence of oxygen, marking it for proteasomal degradation and suppressing hypoxia‐associated genes such as EPO, VEGF, ACE, and eNOS. In this state, EPO levels, red blood cell counts, and Hb remain within normal ranges in sea levels. In short‐term hypoxia (middle), individuals, especially those carrying the wild‐type alleles in genetic variants of EPAS1 (rs13419896:G, rs4953354:A) and EGLN1 (rs1453166:G, rs2153364:A), show increased gene mRNA expressions, impaired HIF‐2α degradation, and overactivation of hypoxia‐associated genes, potentially leading to polycythemia and CMS. With hypoxia exposure over generations (right), high‐altitude adaptation favors genetic variants in EPAS1 (rs13419896:A, rs4953354:G) and EGLN1 (rs1453166:A, rs2153364:G), resulting in downregulation of the mRNA expression levels of EPAS1 and EGLN1, lower HIF‐2α levels, and moderated activations of hypoxia‐associated genes. This HIF pathway eventually regulates EPO and Hb production, preventing excessive erythropoiesis and reducing CMS risk, contributing to a hypoxia‐tolerant phenotype in Sherpa highlanders. Abbreviations: ACE: Angiotensin‐converting enzyme; CMS: Chronic mountain sickness; EGLN1: egl‐9 family hypoxia inducible factor 1; eNOS: Endothelial nitric oxide synthase; EPO: Erythropoietin; EPAS1: Endothelial PAS domain protein 1; Hb: Hemoglobin; HIF: Hypoxia‐inducible factor; ODD: Oxygen‐dependent degradation; PHD‐2: Prolyl hydroxylase domain‐containing protein 2; VEGF: Vascular endothelial growth factor
Paper: Downregulation of EPAS1 and EGLN1 mRNA Expression Associated With High‐Altitude Adaptive Genetic Variants in Sherpa Highlanders. Yunden Droma, et al. Ann Hum Genet. 2026 Feb 08;90(3). PMC13040315, F7
Pathway figure: Genetic and molecular adaptations to hypoxia in native high‐altitude populations
